Pathway figure: Intrinsic and damage-induced JAK/STAT signaling regulate developmental timing by the Drosophila prothoracic gland
Paper: Intrinsic and damage-induced JAK/STAT signaling regulate developmental timing by the Drosophila prothoracic gland. Xueya Cao, et al. Dis Model Mech. 2022 Jan 1;15(1):dmm049160. PMC8807578, F8

Caption: Intrinsic and extrinsic regulation of PG growth and developmental timing by JAK/STAT. Schematic model of the function of JAK/STAT signaling in the PG. Intrinsic expression of Upd3 in the PG activates basal levels of JAK/STAT activity in an autocrine way. Basal JAK/STAT activity is required for correct development of the PG, its loss reducing PG size and slightly advancing the onset of metamorphosis (larva–pupa transition). Levels of JAK/STAT activity are controlled through SUMOylation, involving SUMO E3 ligase Su(var)2-10 (PIAS), thus preventing excessive pathway activation. In conditions producing tumors and tissue damage, Upd cytokines secreted from the damaged tissues and amplified by other tissues () activate JAK/STAT signaling in the PG, which increases expression of JAK/STAT targets Apontic and bantam, and differentially contributes to strong autophagy induction and inhibition of metamorphosis.
